Regulon: NrdR regulon
Species: Clostridium bolteae ATCC BAA-613
Database: RegPrecise 3
Biological process: Deoxyribonucleotide biosynthesis
Effector: Deoxyribonucleotides
Regulator family: NrdR
Regulator locus tag: CLOBOL_00526
Regulog: NrdR - Clostridia-3
Regulator type: Transcription factor
Regulation mode: repressor
Size: 2 genes in 1 operons
Method: comparative genomics reconstruction; positions are relative to the first gene's start codon

Regulated operons:
- nrdD-nrdG. Sites: ATACATCTTATCGTAT at -171 (score 4); ACACAACATTTAGTGG at -140 (score 5). Genes: nrdD (CLOBOL_02823): Ribonucleotide reductase of class III (anaerobic), large subunit (EC 1.17.4.2); nrdG (CLOBOL_02822): anaerobic ribonucleoside-triphosphate reductase activating protein.
